DNMT1: pathway-derived functional interactions
Reactome functional interaction network. Organism: Homo sapiens.

DNMT1 acts on [catalysis, same complex, shared input] H3-3A, H3C1, H3C15, H4C1.
DNMT1 is acted on by [catalysis, shared input] SUMO1, UBE2I.
DNMT1 is acted on by [expression control] EP300, MYC.
DNMT1 is functionally linked, without direction, to [same complex, same reaction, shared input] SIN3A, STAT3.
DNMT1 is functionally linked, without direction, to [same complex, shared input] ARID4B, BAZ2A, DNMT3B, E2F1, E2F2, E2F3, EED, EZH2, HDAC1, HDAC2, RB1, RBBP4, RBBP7, SAP130, SAP18, SAP30, SAP30BP, SAP30L, SMARCA5, SUDS3, SUZ12, TFDP1, UHRF1.
DNMT1 is functionally linked, without direction, to [shared input] TTF1.